Category: Histidine acid phosphatase
Organism: Homo sapiens
Source: UniProt family, family

Members (8):
ACP2, ACP3, ACP4, ACP6, MINPP1, PPIP5K1, PPIP5K2, PXYLP1